Organism: Oceanospirillales/Alteromonadales
Source: RegPrecise 3
Regulator type: Transcription factor
Regulation mode: repressor
Genomes: Reinekea sp. MED297 (9 genes); Hahella chejuensis KCTC 2396 (8 genes); Marinomonas sp. MWYL1 (8 genes)
Most common sites: TGGTTTTGTGGTGGTATC, AGGTATTTAATTGGTATT, AGGTATTATATTGGTATT, TGGTATTAAATTGGTATT, AATGCCAAAGAGATACCA, TGGTATTAAAAAGGTATT

Regulated gene orthologs, most conserved first:
- nagK (N-acetylglucosamine kinase of eukaryotic type (EC 2.7.1.59)): 3 of 3 genomes (MED297_03115, HCH_06985, Mmwyl1_1653)
- nagQ (Transcriptional regulator of N-Acetylglucosamine utilization, GntR family): 3 of 3 genomes (MED297_03120, HCH_06978, Mmwyl1_1647)
- nagA (N-acetylglucosamine-6-phosphate deacetylase (EC 3.5.1.25)): 3 of 3 genomes (MED297_03125, HCH_06986, Mmwyl1_1654)
- nagB (Glucosamine-6-phosphate deaminase (EC 3.5.99.6)): 3 of 3 genomes (MED297_03135, HCH_06984, Mmwyl1_1652)
- nagT (N-Acetyl-D-glucosamine ABC transport system, sugar-binding protein): 2 of 3 genomes (HCH_06982, Mmwyl1_1651)
- nagU (N-Acetyl-D-glucosamine ABC transport system, permease protein 1): 2 of 3 genomes (HCH_06981, Mmwyl1_1650)
- nagV (N-Acetyl-D-glucosamine ABC transport system, permease protein 2): 2 of 3 genomes (HCH_06980, Mmwyl1_1649)
- nagW (N-Acetyl-D-glucosamine ABC transport system, ATP-binding component): 2 of 3 genomes (HCH_06979, Mmwyl1_1648)
- cdxA (Chitodextrinase precursor (EC 3.2.1.14)): 1 of 3 genomes (MED297_11870)
- MED297_05914 (Hypothetical protein): 1 of 3 genomes (MED297_05914)
- chiA (Chitinase (EC 3.2.1.14)): 1 of 3 genomes (MED297_00800)

Regulog: NagQ - Oceanospirillales/Alteromonadales
Biological process: N-acetylglucosamine utilization
Effector: N-acetylglucosamine
Regulator family: GntR/Others
